MNXR166248: dolichyl-diphosphooligosaccharide--protein glycotransferase

Reaction: L-asparaginyl-[protein] + a di-trans,poly-cis-dolichyl diphosphooligosaccharide = N(4)-(oligosaccharide-(1->4)-N-acetyl-beta-D-glucosaminyl-(1->4)-N-acetyl-beta-D-glucosaminyl)-L-asparaginyl-[protein] + a di-trans,poly-cis-dolichyl diphosphate
Not balanced or not checked.
Compounds:
- L-asparaginyl-[protein] (MNXM1090565; rheaG:12804)
- a di-trans,poly-cis-dolichyl diphosphooligosaccharide (MNXM1560879; rheaP:19509)
- N(4)-(oligosaccharide-(1->4)-N-acetyl-beta-D-glucosaminyl-(1->4)-N-acetyl-beta-D-glucosaminyl)-L-asparaginyl-[protein] (MNXM1090566; rheaG:12805)
- a di-trans,poly-cis-dolichyl diphosphate (MNXM1560876; rheaP:19506)
EC numbers: 2.4.99.18 (dolichyl-diphosphooligosaccharide--protein glycotransferase)

The same reaction in each source database:
- Rhea 22980: a di-trans,poly-cis-dolichyl diphosphooligosaccharide + L-asparaginyl-[protein] = N(4)-(oligosaccharide-(1->4)-N-acetyl-beta-D-glucosaminyl-(1->4)-N-acetyl-beta-D-glucosaminyl)-L-asparaginyl-[protein] + a di-trans,poly-cis-dolichyl diphosphate + H(+)
